Organism: Staphylococcus aureus (strain N315)

Sub-pathway: AMP from IMP
Step 1 of 2: Adenylosuccinate synthetase, gene purA (SA0016), UniProt P99099, EC 6.3.4.4
  IMP + L-aspartate + GTP = N(6)-(1,2-dicarboxyethyl)-AMP + GDP + phosphate + 2 H(+) [RHEA:15753]
  Cofactors: Mg(2+)
  Location: Cytoplasm
  Function: Plays an important role in the de novo pathway of purine nucleotide biosynthesis. Catalyzes the first committed step in the biosynthesis of AMP from IMP.
  Evidence for the pathway: by sequence model
Step 2 of 2: Adenylosuccinate lyase, gene purB (SA1724), UniProt Q7A4Q3, EC 4.3.2.2
  N(6)-(1,2-dicarboxyethyl)-AMP => fumarate + AMP [RHEA:16853]
  (2S)-2-[5-amino-1-(5-phospho-beta-D-ribosyl)imidazole-4-carboxamido]succinate => 5-amino-1-(5-phospho-beta-D-ribosyl)imidazole-4-carboxamide + fumarate [RHEA:23920]
  Function: Catalyzes two reactions in de novo purine nucleotide biosynthesis. Catalyzes the breakdown of 5-aminoimidazole- (N-succinylocarboxamide) ribotide (SAICAR or 2-[5-amino-1-(5-phospho-beta-D-ribosyl)imidazole-4-carboxamido]succinate) to 5-aminoimidazole-4-carboxamide ribotide (AICAR or 5-amino-1-(5-phospho-beta-D-ribosyl)imidazole-4-carboxamide) and fumarate, and of adenylosuccinate (ADS or N(6)-(1,2-dicarboxyethyl)-AMP) to adenosine monophosphate (AMP) and fumarate.

Pathway: AMP biosynthesis via de novo pathway (purine metabolism) in Staphylococcus aureus (strain N315).
